An enzyme

Reaction:
L-valine + H2O + NAD+ = 3-methyl-2-oxobutanoate + NH3 + NADH + H+

Reactions in KEGG:
L-Valine + H2O + NAD+ <=> 3-Methyl-2-oxobutanoic acid + Ammonia + NADH + H+ (R01434)

Substrates:
L-valine; H2O; NAD+

Products:
3-methyl-2-oxobutanoate; NH3; NADH; H+

Pathways:
Valine, leucine and isoleucine degradation (map00280)
Metabolic pathways (map01100)
Biosynthesis of secondary metabolites (map01110)

This enzyme is valine dehydrogenase (NAD+).
EC 1.4.1.23
Class: Oxidoreductases > Acting on the CH-NH2 group of donors > With NAD+ or NADP+ as acceptor
Systematic name: L-valine:NAD+ oxidoreductase (deaminating)

Comment:
The enzyme from Streptomyces spp. has no activity with NADP+ [cf. EC 1.4.1.8, valine dehydrogenase (NADP+)].

Orthologs:
valine dehydrogenase (NAD+) (vdh, K00271)

History:
EC 1.4.1.23 created 2012

References:
Vancurova I et al. Isolation and characterization of valine dehydrogenase from Streptomyces aureofaciens. J Bacteriol 170:5192-6 (1988) PMID:3182727
Navarrete RM et al. Purification of an inducible L-valine dehydrogenase of Streptomyces coelicolor A3(2). J Gen Microbiol 136:273-81 (1990) PMID:2324704
